# (FucNAc)1 (LGulANAc3NAc)1 (ManANAc3N)1
KEGG glycan G08524

## Properties
- Mass: 679.6
- Composition: (FucNAc)1 (LGulANAc3NAc)1 (ManANAc3N)1

## Cross-references
- CCSD
- GlyTouCan: G37088TZ
- JCGGDB: JCGG-STR014056
